HEATR1 (Homo sapiens): relations recorded in Comparative Toxicogenomics Database
Gene-to-gene relations here were derived automatically, often by joining two papers through a shared chemical. They need not mean that one gene acts on the other.

HEATR1 has its expression controlled by NOG [PMID 27188386].
HEATR1 has its state changed by AQP7 [PMID 11972053, 32406909]; AQP9 [PMID 11972053, 19341753, 32406909]; AS3MT [PMID 28537708, 32406909]; CTSL [PMID 23968587, 32406909]; GSTO1 [PMID 16930657, 32406909]; OGA; PNP [PMID 12928150, 19248796, 32406909]; SLCO1B1 [PMID 16479312, 32406909].
HEATR1 is affected by 1-chloro-2,4-dinitrobenzene; 17beta-estradiol [PMID 23019147, 31614463]; CGP 52608 [PMID 28238834]; N(alpha)-methyl-L-tryptophan [PMID 31054353]; Resveratrol [PMID 23557933]; all-trans-retinoic acid [PMID 33167477]; alpha phellandrene [PMID 25075043]; aristolochic acid A [PMID 33212167]; arsenite(3-) [PMID 32406909]; benzo[a]pyrene diol epoxide I [PMID 19150397, 26238291]; bisphenol A [PMID 37567409]; caffeine [PMID 35688186]; cisplatin [PMID 27594783]; cobalt dichloride [PMID 19320972]; cyclosporin A [PMID 20106945]; disodium selenite [PMID 18175754]; dorsomorphin [PMID 27188386]; enzyme inhibitor [PMID 23301498]; ethyl methanesulfonate [PMID 23649840]; formaldehyde [PMID 23649840]; geldanamycin [PMID 26705709]; hydrogen peroxide [PMID 20044591]; ivermectin [PMID 32959892]; menadione [PMID 20044591]; methyl methanesulfonate [PMID 23649840].
HEATR1 is affected by methylmercury chloride [PMID 26272509]; ozone [PMID 35430440]; paracetamol [PMID 21420995, 33387578]; perfluorononanoic acid [PMID 32588087]; quercetin [PMID 21632981]; ribonucleotide; sunitinib [PMID 31533062]; tert-butyl hydroperoxide [PMID 15336504]; thimerosal [PMID 27188386]; torcetrapib [PMID 23228038]; trichostatin A [PMID 26272509, 27188386]; urethane [PMID 28818685]; valproic acid [PMID 23179753]; vorinostat [PMID 27188386].
HEATR1 is in a complex with G3BP1; RORA.